# Peptide methionine sulfoxide reductase MsrA/MsrB (gene MSRAB, UniProt Q9ZMK8, HMDBP13684)

Organism: Helicobacter pylori J99
EC: 1.8.4.11, 1.8.4.12
Specific function: Has an important function as a repair enzyme for proteins that have been inactivated by oxidation. Catalyzes the reversible oxidation-reduction of methionine sulfoxide in proteins to methionine (By similarity).
Domains: PMSR (PF01625), SelR (PF01641)

## Gene Ontology
Biological process: response to oxidative stress; cellular protein modification process; protein repair
Molecular function: peptide-methionine (S)-S-oxide reductase activity; peptide-methionine (R)-S-oxide reductase activity; L-methionine:thioredoxin-disulfide S-oxidoreductase activity

## References
PMID 9923682